Pathway: NAD(+) biosynthesis
Organism: Salmonella choleraesuis (strain SC-B67)

Class: Cofactor biosynthesis

Sub-pathway: nicotinate D-ribonucleotide from nicotinate
Step 1 of 1: Nicotinate phosphoribosyltransferase, gene pncB (SCH_0962), UniProt Q57QZ3, EC 6.3.4.21
  5-phospho-alpha-D-ribose 1-diphosphate + nicotinate + ATP + H2O = nicotinate beta-D-ribonucleotide + ADP + phosphate + diphosphate [RHEA:36163]
  Evidence for the pathway: by sequence model

Sub-pathway: deamido-NAD(+) from nicotinate D-ribonucleotide
Step 1 of 1: Probable nicotinate-nucleotide adenylyltransferase, gene nadD (SCH_0675), UniProt Q57RT0, EC 2.7.7.18
  nicotinate beta-D-ribonucleotide + ATP + H(+) = deamido-NAD(+) + diphosphate [RHEA:22860]
  Evidence for the pathway: by sequence model

Sub-pathway: NAD(+) from deamido-NAD(+) (ammonia route)
Step 1 of 1: NH(3)-dependent NAD(+) synthetase, gene nadE (SCH_1331), UniProt Q57PX4, EC 6.3.1.5
  deamido-NAD(+) + NH4(+) + ATP = AMP + diphosphate + NAD(+) + H(+) [RHEA:21188]
  Function: Catalyzes the ATP-dependent amidation of deamido-NAD to form NAD. Uses ammonia as a nitrogen source.
  Evidence for the pathway: by sequence model

Sub-pathway: quinolinate from iminoaspartate
Step 1 of 1: Quinolinate synthase, gene nadA (SCH_0755), UniProt Q57RK0, EC 2.5.1.72
  iminosuccinate + dihydroxyacetone phosphate => quinolinate + phosphate + 2 H2O + H(+) [RHEA:25888]
  Cofactors: [4Fe-4S] cluster
  Location: Cytoplasm
  Evidence for the pathway: by sequence model
